References for The GSH-induced LITAF Domain Protein (GILP) Family (TC 9.B.230)

Cabreira-Cagliari, C., D.G.S. Fagundes, N.C.F. Dias, B. Bohn, M. Margis-Pinheiro, M.H. Bodanese-Zanettini, and A. Cagliari. (2017). GILP family: a stress-responsive group of plant proteins containing a LITAF motif. Funct Integr Genomics. [Epub: Ahead of Print]